IMP biosynthesis via de novo pathway in Thermococcus sibiricus (strain DSM 12597 / MM 739)

Class: Purine metabolism

Sub-pathway: 5-amino-1-(5-phospho-D-ribosyl)imidazole from N(2)-formyl-N(1)-(5-phospho-D-ribosyl)glycinamide
Step 1 of 2: Phosphoribosylformylglycinamidine synthase subunit PurL, gene purL (TSIB_0056), UniProt C6A0I0, EC 6.3.5.3
  N(2)-formyl-N(1)-(5-phospho-beta-D-ribosyl)glycinamide + L-glutamine + ATP + H2O = 2-formamido-N(1)-(5-O-phospho-beta-D-ribosyl)acetamidine + L-glutamate + ADP + phosphate + H(+) [RHEA:17129]
  Location: Cytoplasm
  Evidence for the pathway: by sequence model

Sub-pathway: 5-amino-1-(5-phospho-D-ribosyl)imidazole-4-carboxamide from 5-amino-1-(5-phospho-D-ribosyl)imidazole-4-carboxylate
Step 1 of 2: Phosphoribosylaminoimidazole-succinocarboxamide synthase, gene purC (TSIB_0065), UniProt C6A0I8, EC 6.3.2.6
  5-amino-1-(5-phospho-D-ribosyl)imidazole-4-carboxylate + L-aspartate + ATP = (2S)-2-[5-amino-1-(5-phospho-beta-D-ribosyl)imidazole-4-carboxamido]succinate + ADP + phosphate + 2 H(+) [RHEA:22628]
  Evidence for the pathway: by sequence model
